Distigmine
KEGG compound C16823

Properties:
* Formula: C22H32N4O4
* Exact mass: 416.2424
* Mol weight: 416.5139

Classification:
* Anatomical Therapeutic Chemical (ATC) classification > N NERVOUS SYSTEM > N07 OTHER NERVOUS SYSTEM DRUGS > N07A PARASYMPATHOMIMETICS > N07AA Anticholinesterases > N07AA03 Distigmine
* Drug groups > Neuropsychiatric agent > DG01595  Cholinesterase inhibitor > DG01593  Acetylcholinesterase inhibitor > DG00989  Distigmine
* Drug groups > Neuropsychiatric agent > DG01719  Parasympathomimetic agent > DG00989  Distigmine

Comment:
* ATC code: N07AA03
* Drug group: DG00989

Cross-references:
* CAS: 17299-00-2
* PubChem: 96023347
* ChEBI: 80756
* NIKKAJI: J221.234J
